# glutathione transport system permease protein
KEGG ortholog K13890
Symbol: gsiC

Pathways
ABC transporters (map02010)

Functional classification
KEGG Orthology (KO) > Brite Hierarchies > Protein families: signaling and cellular processes > Transporters
Transporters > ABC transporters, prokaryotic type > Peptide and nickel transporters > Glutathione transporter

Genes in model organisms
Escherichia coli K-12 MG1655: gsiC
Mycobacterium tuberculosis H37Rv: oppB

Cross-references
COG: COG0601
TC: 3.A.1.5.11 3.A.1.5.26

References
Suzuki H et al. The yliA, -B, -C, and -D genes of Escherichia coli K-12 encode a novel glutathione importer with an ATP-binding cassette. J Bacteriol 187:5861-7 (2005) doi:10.1128/JB.187.17.5861-5867.2005
Dasgupta A et al. An oligopeptide transporter of Mycobacterium tuberculosis regulates cytokine release and apoptosis of infected macrophages. PLoS One 5:e12225 (2010) doi:10.1371/journal.pone.0012225
